Pathway figure: Mechanisms of homologous recombination
Paper: Mechanisms of change in gene copy number. PJ Hastings, et al. Nat Rev Genet. ;10(8):551-564. PMC2864001, F2

Caption: Mechanisms of homologous recombination. A and B Double-strand break repair; C. Double-strand end repair. A. Double Holliday junction recombinational double-strand break repair. At the break (a), 5′ ends are resected (b) to leave 3′ overhanging tails (half arrow heads). These are coated with RecA/Rad51 that catalyzes invasion by one or both ends into homologous sequence forming a D-loop (c). The 3′ end then primes DNA synthesis (dotted lines) that extends it past the position of the original break (d). The second end is incorporated into the D-loop by annealing, and is also extended (e). Following ligation, which forms a double Holliday junction (f), the junctions are resolved by endonuclease (g). The overall effect will be either a non-crossover or a crossover, depending upon whether the two junctions are resolved in the same or different orientations. An alternative resolution pathway is mediated by a helicase and a topoisomerase to converge and undo the double Holliday junction generating only a non-crossover outcome (h). B. Synthesis-dependent strand annealing follows the same pathway as in A through polymerase extension (d). At this point the invading end, together with the newly synthesized DNA is separated from the template by a helicase (e). It now encounters the second end from the double-strand break, and anneals with it by complementary base pairing (f) (dotted arrow). The second end is extended by DNA synthesis (g), and ligated, thus completing repair. C. Break -induced replication occurs at collapsed (broken) replication forks that occur when the replicative helicase at a replication fork encounters a nick in a template strand (solid arrowhead) (a and b). Break induced replication can be understood as a modification of SDSA. As before, a 3′ tail invades a homologue (d), usually the sister from which it broke, and is extended by low processivity polymerization that includes both leading and lagging strands (e). However, the separated extended 3′ end fails to find a complementary second end to which to anneal (f). The end then reinvades (g), and is extended further by a low processivity replication fork. This process of invasion, extension and separation might be repeated several times until a more processive replication fork is formed (h). The fork can now complete replication to the end of the molecule (i). In (g) and (h) we show the Holliday junction following the replication fork, giving conservative segregation of old and new DNA. It is also possible that the Holliday junction is cleaved by an endonuclease, in which case segregation will be semi-conservative. In all parts of the figure, each line shows a single nucleotide chain. Polarity is indicated by half arrows on 3′ ends. New synthesis is shown by dotted lines. The broken DNA molecule is shown in red, a homologue or sister molecule is shown in green.
